# Desoxycorticosterone pivalate (USP)
KEGG drug D03699
Also called: Percorten (TN)

[Properties]
* Formula: C26H38O4
* Exact mass: 414.2770
* Mol weight: 414.58

[Efficacy]
* Salts metabolic regulator, Mineralocorticoid receptor agonist

[Targets]
* NR3C2 (MR)

[Pathways of the targets]
* Aldosterone-regulated sodium reabsorption (hsa04960)

[Classification]
* Anatomical Therapeutic Chemical (ATC) classification > H SYSTEMIC HORMONAL PREPARATIONS, EXCL. SEX HORMONES AND INSULINS > H02 CORTICOSTEROIDS FOR SYSTEMIC USE > H02A CORTICOSTEROIDS FOR SYSTEMIC USE, PLAIN > H02AA Mineralocorticoids > H02AA03 Desoxycortone
* Target-based classification of drugs > Nuclear receptors > Estrogen like receptors > 3-Ketosteroid receptor > NR3C2 (MR)

[Comment]
* Mineralocorticoid
* ATC code: H02AA03
* Chemical structure group: DG00507

[Cross-references]
* CAS: 808-48-0
* PubChem: 17397792
* LigandBox: D03699
* J-GLOBAL: J7.102A
